Organisms with evidence: Arabidopsis thaliana, Oryza sativa, Synechocystis sp. PCC 6803
Source: MetaCyc

Reactions in order:
1. UDP-α-D-galactose + a 1,2-diacyl-sn-glycerol => a 1,2-diacyl-3-O-(β-D-galactopyranosyl)-sn-glycerol + UDP + H+ (EC 2.4.1.46)
   enzyme: UDP-galactose:DAG galactosyltransferase [Arabidopsis thaliana], encoded by MGD2 (At5g20410), MGD3 (At2g11810); located in chloroplast outer membrane
   enzyme: UDP-galactose:DAG galactosyltransferase [Arabidopsis thaliana], encoded by MGD1 (At4g31780); located in chloroplast inner membrane
   enzyme: monogalactosyldiacylglycerol synthase [Oryza sativa], encoded by MGD (Q7XZR6)
2. 2 1,2-diacyl-3-O-(β-D-galactopyranosyl)-sn-glycerol => a 1,2-diacyl-3-O-[β-D-galactosyl-(1→6)-β-D-galactosyl]-sn-glycerol + a 1,2-diacyl-sn-glycerol (EC 2.4.1.184)
   enzyme: β-monogalactosyldiacylglycerol galactosyltransferase [Arabidopsis thaliana], encoded by SFR2 (At3g06510); cofactors: Mg2+; located in chloroplast outer membrane
3. a 1,2-diacyl-3-O-(β-D-galactopyranosyl)-sn-glycerol + a 1,2-diacyl-3-O-[β-D-galactosyl-(1→6)-β-D-galactosyl]-sn-glycerol => a trigalactosyldiacylglycerol + a 1,2-diacyl-sn-glycerol (EC 2.4.1.184)
   enzyme: β,β-digalactosyldiacylglycerol galactosyltransferase [Arabidopsis thaliana], encoded by SFR2 (At3g06510); cofactors: Mg2+; located in chloroplast outer membrane
4. a 1,2-diacyl-3-O-(β-D-galactopyranosyl)-sn-glycerol + a trigalactosyldiacylglycerol => a tetragalactosyldiacylglycerol + a 1,2-diacyl-sn-glycerol (EC 2.4.1.184)
   enzyme: β,β,β-trigalactosyldiacylglycerol galactosyltransferase [Arabidopsis thaliana], encoded by SFR2 (At3g06510); cofactors: Mg2+; located in chloroplast outer membrane
5. UDP-α-D-galactose + a 1,2-diacyl-3-O-(β-D-galactopyranosyl)-sn-glycerol => an α,β-digalactosyldiacylglycerol + UDP + H+ (EC 2.4.1.241)
   enzyme: UDP-galactose:MGDG galactosyltransferase [Arabidopsis thaliana], encoded by DGD2 (At4g00550); cofactors: Mg2+; located in chloroplast outer membrane
   enzyme: UDP-galactose:MGDG galactosyltransferase [Arabidopsis thaliana], encoded by DGD1 (At3g11670); located in chloroplast outer membrane
   enzyme: digalactosyldiacylglycerol synthase [Synechocystis sp. PCC 6803], encoded by dgdA (P73948)
   follows step 1

Genes (8): MGD2, MGD1, MGD, MGD3, SFR2, DGD2, DGD1, dgdA

The pathway described above is: galactolipid biosynthesis I

Identifier: PWY-401
Synonyms: galactosylglyceride biosynthesis I
Pathway class: Glycolipid Biosynthesis
Expected taxonomic range: Viridiplantae
